One subsystem of Dias2019 - GSM model of S. pneumoniae R6 (BioModels BIOMD0000001090), a genome-scale metabolic model of Streptococcus pneumoniae R6: 18 reactions and 21 genes.

- D-Erythrose 4-phosphate + H2O + Phosphoenolpyruvate → 2-Dehydro-3-deoxy-D-arabino-heptonate 7-phosphate + Orthophosphate in the cytoplasmic. Phosphoenolpyruvate+D-Erythrose4-phosphate+H2O=>2-Dehydro-3-deoxy-D-arabino-heptonate7-phosphate+Orthophosphate (EC 2.5.1.54), encoded by aroF [spr1542] or aroG [spr1543].
- 2-Dehydro-3-deoxy-D-arabino-heptonate 7-phosphate → 3-Dehydroquinate + Orthophosphate in the cytoplasmic. 2-Dehydro-3-deoxy-D-arabino-heptonate7-phosphate=>3-Dehydroquinate+Orthophosphate (EC 4.2.3.4), encoded by aroB [spr1233].
- 3-Dehydroquinate → H2O + 3-Dehydroshikimate in the cytoplasmic. 3-Dehydroquinate=>3-Dehydroshikimate+H2O (EC 4.2.1.10), encoded by aroD [spr1235].
- 3-Dehydroshikimate + H+ + NADPH → Shikimate + NADP+ in the cytoplasmic. 3-Dehydroshikimate+NADPH+H+=>Shikimate+NADP+ (EC 1.1.1.25, 1.1.1.282), encoded by aroE [spr1234].
- Shikimate + ATP → Shikimate 3-phosphate + ADP in the cytoplasmic. ATP+Shikimate=>ADP+Shikimate3-phosphate (EC 2.7.1.71), encoded by aroK [spr1228].
- Phosphoenolpyruvate + Shikimate 3-phosphate → Orthophosphate + 5-O-(1-Carboxyvinyl)-3-phosphoshikimate in the cytoplasmic. Phosphoenolpyruvate+Shikimate3-phosphate=>Orthophosphate+5-O-(1-Carboxyvinyl)-3-phosphoshikimate (EC 2.5.1.19), encoded by aroA [spr1229].
- 5-O-(1-Carboxyvinyl)-3-phosphoshikimate → Chorismate + Orthophosphate in the cytoplasmic. 5-O-(1-Carboxyvinyl)-3-phosphoshikimate=>Chorismate+Orthophosphate (EC 4.2.3.5), encoded by aroC [spr1232].
- Chorismate + NH3 → H2O + Pyruvate + Anthranilate in the cytoplasmic. Chorismate+NH3=>Anthranilate+Pyruvate+H2O (EC 4.1.3.27), encoded by trpD [spr1635] or (trpG [spr1636] and trpE [spr1637]).
- 5-Phospho-alpha-D-ribose 1-diphosphate + Anthranilate ⇌ N-(5-Phospho-D-ribosyl)anthranilate + Diphosphate in the cytoplasmic. Anthranilate+5-Phospho-alpha-D-ribose1-diphosphate<=>N-(5-Phospho-D-ribosyl)anthranilate+Diphosphate, encoded by trpD [spr1635].
- N-(5-Phospho-D-ribosyl)anthranilate ⇌ 1-(2-Carboxyphenylamino)-1-deoxy-D-ribulose 5-phosphate in the cytoplasmic. N-(5-Phospho-D-ribosyl)anthranilate<=>1-(2-Carboxyphenylamino)-1-deoxy-D-ribulose5-phosphate (EC 5.3.1.24), encoded by trpF [spr1633] or trpC [spr1634].
- 1-(2-Carboxyphenylamino)-1-deoxy-D-ribulose 5-phosphate ⇌ H2O + Indoleglycerol phosphate + CO2 in the cytoplasmic. 1-(2-Carboxyphenylamino)-1-deoxy-D-ribulose5-phosphate<=>Indoleglycerolphosphate+CO2+H2O (EC 4.1.1.48), encoded by trpC [spr1634].
- Indoleglycerol phosphate + L-Serine → H2O + L-Tryptophan + D-Glyceraldehyde 3-phosphate in the cytoplasmic. L-Serine+Indoleglycerolphosphate=>L-Tryptophan+D-Glyceraldehyde3-phosphate+H2O (EC 4.2.1.20), encoded by (trpA [spr1631] and trpB [spr1632]) or trpB [spr1632].
- Chorismate + L-Glutamine → Pyruvate + Anthranilate + L-Glutamate in the cytoplasmic. Chorismate+L-Glutamine=>Anthranilate+Pyruvate+L-Glutamate (EC 4.1.3.27), encoded by trpD [spr1635] or (trpG [spr1636] and trpE [spr1637]).
- 2-Oxoglutarate + L-Tyrosine ⇌ 3-(4-Hydroxyphenyl)pyruvate + L-Glutamate in the cytoplasmic. L-Tyrosine+2-Oxoglutarate<=>3-(4-Hydroxyphenyl)pyruvate+L-Glutamate (EC 2.6.1.1, 2.6.1.5, 2.6.1.57, 2.6.1.9), encoded by aspB [spr1399] or aspC [spr0035] or spr1404.
- 2-Oxoglutarate + L-Phenylalanine ⇌ Phenylpyruvate + L-Glutamate in the cytoplasmic. L-Phenylalanine+2-Oxoglutarate<=>Phenylpyruvate+L-Glutamate (EC 2.6.1.1, 2.6.1.5, 2.6.1.57, 2.6.1.9), encoded by aspC [spr0035] or spr1404 or aspB [spr1399].
- Chorismate → Prephenate in the cytoplasmic. Chorismate=>Prephenate (EC 5.4.99.5), encoded by spr1174.
- Prephenate + NAD+ → NADH + H+ + 3-(4-Hydroxyphenyl)pyruvate + CO2 in the cytoplasmic. Prephenate+NAD+=>3-(4-Hydroxyphenyl)pyruvate+CO2+NADH+H+ (EC 1.3.1.12), encoded by aroA [spr1229] or tyrA [spr1231].
- Prephenate → H2O + Phenylpyruvate + CO2 in the cytoplasmic. Prephenate=>Phenylpyruvate+H2O+CO2 (EC 4.2.1.51, 4.2.1.91), encoded by pheA [spr1227].

Subsystem: Phenylalanine, tyrosine and tryptophan biosynthesis